Recon3D: Chondroitin sulfate degradation
Organism: Homo sapiens
44 reactions and 10 genes.

reaction | equation | compartment | EC | gene rule | PMID
Chondroitin Sulfate A Proteoglycan Protease, Lysosomal (Endosome) | H2O + Chondroitin Sulfate A (GalNac4S-Glca) Proteoglycan → Protein-Linked Serine Residue (Glycosaminoglycan Attachment Site) + Chondroitin Sulfate A (GalNac4S-Glca), Free Chain | lysosome | - | - | 8993162
Beta-N-Acetylhexosaminidase A, Lysosomal | 2 H2O + Chondroitin Sulfate A (GalNac4S-Glca), Free Chain → H+ + N-Acetyl-D-Galactosamine + Sulfate + Chondroitin Sulfate A (GalNac4S-Glca), Degradation Product 2 | lysosome | 3.2.1.52 | HEXA or (HEXA and HEXB) | 10336991, 11707436, 12706724, 8993162
Beta-Glucuronidase, Lysosomal | H2O + Chondroitin Sulfate A (GalNac4S-Glca), Degradation Product 2 → D-Glucuronate + Chondroitin Sulfate A (GalNac4S-Glca), Degradation Product 3 | lysosome | 3.2.1.31 | GUSB | 3468507, 3924735, 3987656
N-Acetylgalactosamine-4-Sulfatase, Lysosomal | H2O + Chondroitin Sulfate A (GalNac4S-Glca), Degradation Product 3 ⇌ H+ + Sulfate + Chondroitin Sulfate A (GalNac4S-Glca), Degradation Product 4 | lysosome | 3.1.6.12 | ARSB or ARSB | 1968043, 2303452
Beta-N-Acetylhexosaminidase, Lysosomal | H2O + Chondroitin Sulfate A (GalNac4S-Glca), Degradation Product 4 → N-Acetyl-D-Galactosamine + Chondroitin Sulfate A (GalNac4S-Glca), Degradation Product 5 | lysosome | 3.2.1.52 | (HEXA and HEXB) or HEXA or HEXB | 10336991, 11707436, 12706724, 8993162
Degradation of Proteoglycan Linkage Region, Lysosomal | 4 H2O + Chondroitin Sulfate A (GalNac4S-Glca), Degradation Product 5 → H+ + Sulfate + 2 D-Galactose + D-Glucuronate + Aldehydo-D-Xylose | lysosome | - | - | 8993162
N-Acetylgalactosamine-4-Sulfatase, Lysosomal | H2O + Chondroitin Sulfate A (GalNac4S-Glca), Free Chain ⇌ H+ + Sulfate + Chondroitin Sulfate A (GalNac4S-Glca), Degradation Product 1 | lysosome | 3.1.6.12 | ARSB or ARSB | 1968043, 2303452
Beta-N-Acetylhexosaminidase, Lysosomal | H2O + Chondroitin Sulfate A (GalNac4S-Glca), Degradation Product 1 → N-Acetyl-D-Galactosamine + Chondroitin Sulfate A (GalNac4S-Glca), Degradation Product 2 | lysosome | 3.2.1.52 | (HEXA and HEXB) or HEXA or HEXB | 10336991, 11707436, 12706724, 8993162
N-Acetylgalactosamine-4-Sulfatase, Lysosomal | H2O + Chondroitin Sulfate B / Dermatan Sulfate (Idoa2S-GalNac4S), Free Chain ⇌ H+ + Sulfate + Chondroitin Sulfate B / Dermatan Sulfate (Idoa2S-GalNac4S), Degradation Product 1 | lysosome | 3.1.6.12 | ARSB or ARSB | 1968043, 2303452
Beta-N-Acetylhexosaminidase, Lysosomal | H2O + Chondroitin Sulfate B / Dermatan Sulfate (Idoa2S-GalNac4S), Degradation Product 1 → N-Acetyl-D-Galactosamine + Chondroitin Sulfate B / Dermatan Sulfate (Idoa2S-GalNac4S), Degradation Product 2 | lysosome | 3.2.1.52 | HEXA or (HEXA and HEXB) | 10336991, 11707436, 12706724, 8993162
Iduronate-2-Sulfatase, Lysosomal | H2O + Chondroitin Sulfate B / Dermatan Sulfate (Idoa2S-GalNac4S), Degradation Product 2 → H+ + Sulfate + Chondroitin Sulfate B / Dermatan Sulfate (Idoa2S-GalNac4S), Degradation Product 3 | lysosome | 3.1.6.13 | IDS or IDS | 2122463, 8244397, 8530090, 8993162
Alpha-L-Iduronidase, Lysosomal | H2O + Chondroitin Sulfate B / Dermatan Sulfate (Idoa2S-GalNac4S), Degradation Product 3 → Chondroitin Sulfate A (GalNac4S-Glca), Degradation Product 3 + L-Iduronate | lysosome | 3.2.1.76 | IDUA | 1946389, 2470345
N-Acetylgalactosamine-4-Sulfatase, Lysosomal | H2O + Chondroitin Sulfate E (GalNac4,6Dis-Glca), Free Chain ⇌ H+ + Sulfate + Chondroitin Sulfate E (GalNac4,6Dis-Glca), Degradation Product 1 | lysosome | 3.1.6.12 | ARSB or ARSB | 1968043, 2303452
N-Acetylgalactosamine-6-Sulfatase, Lysosomal | H2O + Chondroitin Sulfate E (GalNac4,6Dis-Glca), Degradation Product 1 ⇌ H+ + Sulfate + Chondroitin Sulfate E (GalNac4,6Dis-Glca), Degradation Product 2 | lysosome | 3.1.6.4 | CTSA and GLB1 and GALNS and NEU1 | 11550799, 1755850, 1794986, 1953646, 2111707, 3143362, 39554, 7213753, 7575473, 8985184, 9020182, 9054950
Beta-N-Acetylhexosaminidase, Lysosomal | H2O + Chondroitin Sulfate E (GalNac4,6Dis-Glca), Degradation Product 2 → N-Acetyl-D-Galactosamine + Chondroitin Sulfate E (GalNac4,6Dis-Glca), Degradation Product 3 | lysosome | 3.2.1.52 | (HEXA and HEXB) or HEXA or HEXB | 10336991, 11707436, 12706724, 8993162
Beta-Glucuronidase, Lysosomal | H2O + Chondroitin Sulfate E (GalNac4,6Dis-Glca), Degradation Product 3 → D-Glucuronate + Chondroitin Sulfate E (GalNac4,6Dis-Glca), Degradation Product 4 | lysosome | 3.2.1.31 | GUSB | 3468507, 3924735, 3987656
Beta-N-Acetylhexosaminidase A, Lysosomal | 3 H2O + Chondroitin Sulfate E (GalNac4,6Dis-Glca), Degradation Product 4 → 2 H+ + N-Acetyl-D-Galactosamine + 2 Sulfate + Chondroitin Sulfate E (GalNac4,6Dis-Glca), Degradation Product 7 | lysosome | - | HEXA or (HEXA and HEXB) | 10336991, 11707436, 12706724, 8993162
Degradation of Proteoglycan Linkage Region, Lysosomal | 5 H2O + Chondroitin Sulfate E (GalNac4,6Dis-Glca), Degradation Product 7 → 2 H+ + 2 Sulfate + 2 D-Galactose + D-Glucuronate + Aldehydo-D-Xylose | lysosome | 2.6.1.6 | - | 8993162
N-Acetylgalactosamine-4-Sulfatase, Lysosomal | H2O + Chondroitin Sulfate E (GalNac4,6Dis-Glca), Degradation Product 4 ⇌ H+ + Sulfate + Chondroitin Sulfate E (GalNac4,6Dis-Glca), Degradation Product 5 | lysosome | 3.1.6.12 | ARSB or ARSB | 1968043, 2303452
N-Acetylgalactosamine-6-Sulfatase, Lysosomal | H2O + Chondroitin Sulfate E (GalNac4,6Dis-Glca), Degradation Product 5 ⇌ H+ + Sulfate + Chondroitin Sulfate E (GalNac4,6Dis-Glca), Degradation Product 6 | lysosome | 3.1.6.4 | CTSA and GLB1 and GALNS and NEU1 | 11550799, 1755850, 1794986, 1953646, 2111707, 3143362, 39554, 7213753, 7575473, 8985184, 9020182, 9054950
Beta-N-Acetylhexosaminidase, Lysosomal | H2O + Chondroitin Sulfate E (GalNac4,6Dis-Glca), Degradation Product 6 → N-Acetyl-D-Galactosamine + Chondroitin Sulfate E (GalNac4,6Dis-Glca), Degradation Product 7 | lysosome | 3.2.1.52 | (HEXA and HEXB) or HEXA or HEXB | 10336991, 11707436, 12706724, 8993162
N-Acetylgalactosamine-6-Sulfatase, Lysosomal | H2O + Chondroitin Sulfate C (GalNac6S-Glca), Free Chain ⇌ H+ + Sulfate + Chondroitin Sulfate C (GalNac6S-Glca), Degradation Product 1 | lysosome | 3.1.6.4 | CTSA and GLB1 and GALNS and NEU1 | 11550799, 1755850, 1794986, 1953646, 2111707, 3143362, 39554, 7213753, 7575473, 8985184, 9020182, 9054950
Beta-N-Acetylhexosaminidase, Lysosomal | H2O + Chondroitin Sulfate C (GalNac6S-Glca), Degradation Product 1 → N-Acetyl-D-Galactosamine + Chondroitin Sulfate C (GalNac6S-Glca), Degradation Product 2 | lysosome | 3.2.1.52 | HEXA or (HEXA and HEXB) | 10336991, 11707436, 12706724, 8993162
Beta-Glucuronidase, Lysosomal | H2O + Chondroitin Sulfate C (GalNac6S-Glca), Degradation Product 2 → D-Glucuronate + Chondroitin Sulfate C (GalNac6S-Glca), Degradation Product 3 | lysosome | 3.2.1.31 | GUSB | 3468507, 3924735, 3987656
Beta-N-Acetylhexosaminidase A, Lysosomal | 2 H2O + Chondroitin Sulfate C (GalNac6S-Glca), Degradation Product 3 → H+ + N-Acetyl-D-Galactosamine + Sulfate + Chondroitin Sulfate C (GalNac6S-Glca), Degradation Product 5 | lysosome | - | HEXA or (HEXA and HEXB) | 10336991, 11707436, 12706724, 8993162
Degradation of Proteoglycan Linkage Region, Lysosomal | 4 H2O + Chondroitin Sulfate C (GalNac6S-Glca), Degradation Product 5 → H+ + Sulfate + 2 D-Galactose + D-Glucuronate + Aldehydo-D-Xylose | lysosome | 2.6.1.6 | - | 8993162
N-Acetylgalactosamine-6-Sulfatase, Lysosomal | H2O + Chondroitin Sulfate C (GalNac6S-Glca), Degradation Product 3 ⇌ H+ + Sulfate + Chondroitin Sulfate C (GalNac6S-Glca), Degradation Product 4 | lysosome | 3.1.6.4 | CTSA and GLB1 and GALNS and NEU1 | 11550799, 1755850, 1794986, 1953646, 2111707, 3143362, 39554, 7213753, 7575473, 8985184, 9020182, 9054950
Beta-N-Acetylhexosaminidase, Lysosomal | H2O + Chondroitin Sulfate C (GalNac6S-Glca), Degradation Product 4 → N-Acetyl-D-Galactosamine + Chondroitin Sulfate C (GalNac6S-Glca), Degradation Product 5 | lysosome | 3.2.1.52 | HEXA or (HEXA and HEXB) | 10336991, 11707436, 12706724, 8993162
N-Acetylgalactosamine-6-Sulfatase, Lysosomal | H2O + Chondroitin Sulfate D (GlcNac6S-Glca2S), Free Chain ⇌ H+ + Sulfate + Chondroitin Sulfate D (GlcNac6S-Glca2S), Degradation Product 1 | lysosome | 3.1.6.4 | CTSA and GLB1 and GALNS and NEU1 | 11550799, 1755850, 1794986, 1953646, 2111707, 3143362, 39554, 7213753, 7575473, 8985184, 9020182, 9054950
Beta-N-Acetylhexosaminidase, Lysosomal | H2O + Chondroitin Sulfate D (GlcNac6S-Glca2S), Degradation Product 1 → N-Acetyl-D-Galactosamine + Chondroitin Sulfate D (GlcNac6S-Glca2S), Degradation Product 2 | lysosome | 3.2.1.52 | (HEXA and HEXB) or HEXA or HEXB | 10336991, 11707436, 12706724, 8993162
Glucuronate-2-Sulfatase, Lysosomal | H2O + Chondroitin Sulfate D (GlcNac6S-Glca2S), Degradation Product 2 → H+ + Sulfate + Chondroitin Sulfate D (GlcNac6S-Glca2S), Degradation Product 3 | lysosome | 3.1.6.18 | - | 2497731, 4019466, 8993162
Beta-Glucuronidase, Lysosomal | H2O + Chondroitin Sulfate D (GlcNac6S-Glca2S), Degradation Product 3 → D-Glucuronate + Chondroitin Sulfate D (GlcNac6S-Glca2S), Degradation Product 4 | lysosome | 3.2.1.31 | GUSB | 3468507, 3924735, 3987656
Beta-N-Acetylhexosaminidase A, Lysosomal | 2 H2O + Chondroitin Sulfate D (GlcNac6S-Glca2S), Degradation Product 4 → H+ + N-Acetyl-D-Galactosamine + Sulfate + Chondroitin Sulfate D (GlcNac6S-Glca2S), Degradation Product 6 | lysosome | - | HEXA or (HEXA and HEXB) | 10336991, 11707436, 12706724, 8993162
Glucuronate-2-Sulfatase, Lysosomal | H2O + Chondroitin Sulfate D (GlcNac6S-Glca2S), Degradation Product 6 → H+ + Sulfate + Chondroitin Sulfate C (GalNac6S-Glca), Degradation Product 5 | lysosome | 3.1.6.18 | - | 2497731, 4019466, 8993162
N-Acetylgalactosamine-6-Sulfatase, Lysosomal | H2O + Chondroitin Sulfate D (GlcNac6S-Glca2S), Degradation Product 4 ⇌ H+ + Sulfate + Chondroitin Sulfate D (GlcNac6S-Glca2S), Degradation Product 5 | lysosome | 3.1.6.4 | CTSA and GLB1 and GALNS and NEU1 | 11550799, 1755850, 1794986, 1953646, 2111707, 3143362, 39554, 7213753, 7575473, 8985184, 9020182, 9054950
Beta-N-Acetylhexosaminidase, Lysosomal | H2O + Chondroitin Sulfate D (GlcNac6S-Glca2S), Degradation Product 5 → N-Acetyl-D-Galactosamine + Chondroitin Sulfate D (GlcNac6S-Glca2S), Degradation Product 6 | lysosome | 3.2.1.52 | (HEXA and HEXB) or HEXA or HEXB | 10336991, 11707436, 12706724, 8993162
Chondroitin Sulfate B Proteoglycan Protease, Lysosomal (Endosome) | H2O + Chondroitin Sulfate B / Dermatan Sulfate (Idoa2S-GalNac4S) Proteoglycan → Protein-Linked Serine Residue (Glycosaminoglycan Attachment Site) + Chondroitin Sulfate B / Dermatan Sulfate (Idoa2S-GalNac4S), Free Chain | lysosome | - | - | 8993162
Beta-N-Acetylhexosaminidase A, Lysosomal | 2 H2O + Chondroitin Sulfate B / Dermatan Sulfate (Idoa2S-GalNac4S), Free Chain → H+ + N-Acetyl-D-Galactosamine + Sulfate + Chondroitin Sulfate B / Dermatan Sulfate (Idoa2S-GalNac4S), Degradation Product 2 | lysosome | - | HEXA or (HEXA and HEXB) | 10336991, 11707436, 12706724, 8993162
Chondroitin Sulfate C Proteoglycan Protease, Lysosomal (Endosome) | H2O + Chondroitin Sulfate C (GalNac6S-Glca) Proteoglycan → Protein-Linked Serine Residue (Glycosaminoglycan Attachment Site) + Chondroitin Sulfate C (GalNac6S-Glca), Free Chain | lysosome | - | - | 8993162
Beta-N-Acetylhexosaminidase A, Lysosomal | 2 H2O + Chondroitin Sulfate C (GalNac6S-Glca), Free Chain → H+ + N-Acetyl-D-Galactosamine + Sulfate + Chondroitin Sulfate C (GalNac6S-Glca), Degradation Product 2 | lysosome | - | HEXA or (HEXA and HEXB) | 10336991, 11707436, 12706724, 8993162
Chondroitin Sulfate D Proteoglycan Protease, Lysosomal (Endosome) | H2O + Chondroitin Sulfate D (GlcNac6S-Glca2S) Proteoglycan → Protein-Linked Serine Residue (Glycosaminoglycan Attachment Site) + Chondroitin Sulfate D (GlcNac6S-Glca2S), Free Chain | lysosome | - | - | 8993162
Beta-N-Acetylhexosaminidase A, Lysosomal | 2 H2O + Chondroitin Sulfate D (GlcNac6S-Glca2S), Free Chain → H+ + N-Acetyl-D-Galactosamine + Sulfate + Chondroitin Sulfate D (GlcNac6S-Glca2S), Degradation Product 2 | lysosome | - | HEXA or (HEXA and HEXB) | 10336991, 11707436, 12706724, 8993162
Chondroitin Sulfate E Proteoglycan Protease, Lysosomal (Endosome) | H2O + Chondroitin Sulfate E (GalNac4,6Dis-Glca) Proteoglycan → Protein-Linked Serine Residue (Glycosaminoglycan Attachment Site) + Chondroitin Sulfate E (GalNac4,6Dis-Glca), Free Chain | lysosome | - | - | 8993162
Beta-N-Acetylhexosaminidase A, Lysosomal | 3 H2O + Chondroitin Sulfate E (GalNac4,6Dis-Glca), Free Chain → 2 H+ + N-Acetyl-D-Galactosamine + 2 Sulfate + Chondroitin Sulfate E (GalNac4,6Dis-Glca), Degradation Product 3 | lysosome | - | HEXA or (HEXA and HEXB) | 10336991, 11707436, 12706724, 8993162